TRNA-queuosine biosynthesis in Paramagnetospirillum magneticum (strain ATCC 700264 / AMB-1) (Magnetospirillum magneticum)

Class: tRNA modification

Member: NADPH-dependent 7-cyano-7-deazaguanine reductase, gene queF (amb0779), UniProt Q2W992, EC 1.7.1.13
  7-aminomethyl-7-carbaguanine + 2 NADP(+) = 7-cyano-7-carbaguanine + 2 NADPH + 3 H(+) [RHEA:13409]
  Location: Cytoplasm
  Function: Catalyzes the NADPH-dependent reduction of 7-cyano-7-deazaguanine (preQ0) to 7-aminomethyl-7-deazaguanine (preQ1).
  Evidence for the pathway: by sequence model
